Ma2007_HumanMetabol_woEnergy (BioModels MODEL2021729243) (part 3 of 11)

Publication: PMID 17882155

- (6R)-6-(L-erythro-1,2-Dihydroxypropyl)-5,6,7,8-tetrahydro-4a-: symbol C06486
- (6R)-6-(L-erythro-1,2-Dihydroxypropyl)-7,8-dihydro-6H-pterin: symbol C06487
- Cob(I)yrinate a,c diamide: symbol C06505
- Adenosyl cobyrinate a,c diamide: symbol C06506
- Quinine: symbol C06526
- Parathion: symbol C06604
- Paraoxon: symbol C06606
- Diethylthiophosphoric acid: symbol C06607
- Diethylphosphoric acid: symbol C06608
- Arsenite: symbol C06697
- Chloroacetaldehyde: symbol C06754
- Chloroacetic acid: symbol C06755
- Trichloroethene: symbol C06790
- 2-Deoxy-5-keto-D-gluconic acid 6-phosphate: symbol C06893
- Chloral hydrate: symbol C06899
- Diazepam: symbol C06948
- Phenylacetic acid: symbol C07086
- [eIF5A-precursor]-lysine: symbol C07281
- [eIF5A-precursor]-deoxyhypusine: symbol C07282
- Reduced glutaredoxin: symbol C07292
- Oxidized glutaredoxin: symbol C07293
- Methylarsonate: symbol C07294
- Methylarsonite: symbol C07295
- 4,8,12-Trimethyltridecanoyl-CoA: symbol C07296
- 3-Oxopristanoyl-CoA: symbol C07297
- Dimethylarsinate: symbol C07308
- 2-Hydroxyphytanoyl-CoA: symbol C07343
- 3-Hydroxyquinine: symbol C07344
- Epinine: symbol C07453
- Nordazepam: symbol C07486
- Trichloroethanol: symbol C07490
- Benzpyrene: symbol C07535
- Azelaic acid: symbol C08261
- 3-(Methylthio)propionic acid: symbol C08276
- Docosanoic acid: symbol C08281
- Lophenol: symbol C08825
- Harman: symbol C09209
- Tetrahydrofolyl-[Glu](2): symbol C09332
- (-)-Salsoline: symbol C09640
- (-)-Salsolinol: symbol C09642
- (-)-Epicatechin: symbol C09727
- Benzamide: symbol C09815
- (Hydroxymethylphenyl)succinyl-CoA: symbol C09819
- Benzoylsuccinyl-CoA: symbol C09820
- Picolinic acid: symbol C10164
- Bromobenzene: symbol C11036
- all-trans-Retinoyl-beta-glucuronide: symbol C11061
- 1,2-Dibromoethane: symbol C11088
- 2-Methoxy-estradiol-17beta 3-glucuronide: symbol C11131
- 2-Methoxyestrone 3-glucuronide: symbol C11132
- Estrone glucuronide: symbol C11133
- Testosterone glucuronide: symbol C11134
- Androsterone glucuronide: symbol C11135
- Etiocholan-3alpha-ol-17-one 3-glucuronide: symbol C11136
- TCE epoxide: symbol C11148
- Dichloroacetate: symbol C11149
- Trichloroacetate: symbol C11150
- 1-Diphosinositol pentakisphosphate: symbol C11174
- S-(PGA1)-glutathione: symbol C11304
- trans,trans,cis-Geranylgeranyl diphosphate: symbol C11356
- Ubiquinone-10: symbol C11378
- (+)-trans-Carveol: symbol C11409
- Formyl-L-methionyl peptide: symbol C11439
- Methionyl peptide: symbol C11440
- 4,4-Dimethyl-5alpha-cholesta-8,14,24-trien-3beta-ol: symbol C11455
- DNA containing guanine: symbol C11475
- Sugar: symbol C11477
- Nucleoside diphosphate: symbol C11479
- Holo-Lys2: symbol C11482
- 4alpha-Methyl-5alpha-ergosta-8,14,24(28)-trien-3beta-ol: symbol C11508
- 3beta-Hydroxy-4beta-methyl-5alpha-cholest-7-ene-4alpha-carbaldehyde: symbol C11509
- Diphospho-myo-inositol polyphosphate: symbol C11524
- myo-Inositol polyphosphate: symbol C11525
- 5-PP-InsP5: symbol C11526
- 3-(Acyloxy)acyl group of bacterial toxin: symbol C11547
- 3-Hydroxyacyl group of bacterial toxin: symbol C11548
- [Heparan sulfate]-glucosamine 3-sulfate: symbol C11553
- 1-Phosphatidyl-1D-myo-inositol 3,4-bisphosphate: symbol C11554
- 1D-myo-Inositol 1,4,5,6-tetrakisphosphate: symbol C11555
- Anandamide: symbol C11695
- beta-Naphthol: symbol C11713
- alpha-Naphthol: symbol C11714
- 5-Hydroxyisourate: symbol C11821
- Sugar 1-phosphate: symbol C11828
- 4,6-Dideoxy-4-oxo-dTDP-D-glucose: symbol C11907
- Perillic acid: symbol C11924
- trans-2-Methyl-5-isopropylhexa-2,5-dienoyl-CoA: symbol C11945
- cis-2-Methyl-5-isopropylhexa-2,5-dienoyl-CoA: symbol C11946
- 3-Hydroxy-2,6-dimethyl-5-methylene-heptanoyl-CoA: symbol C11947
- Dihydroceramide: symbol C12126
- (-)-Epigallocatechin: symbol C12136
- Phytosphingosine: symbol C12144
- Phytoceramide: symbol C12145
- Aminofructose 6-phosphate: symbol C12214
- Iminoerythrose 4-phosphate: symbol C12215
- Ecgonine methyl ester: symbol C12448
- 5-Aminopentanal: symbol C12455
- 4-Hydroxyphenyl acetate: symbol C13636
- Hydrobromic acid: symbol C13645
- Dopamine 3-O-sulfate: symbol C13690
- 2-Arachidonoylglycerol: symbol C13856
- 1,1-Dichloroethylene: symbol C14039
- 1-Nitronaphthalene: symbol C14040
- 5-Carboxy-2-pentenoyl-CoA: symbol C14144
- (3S)-3-Hydroxyadipyl-CoA: symbol C14145
- alpha-Tocotrienol: symbol C14153
- S-(Hydroxymethyl)glutathione: symbol C14180
- 4-Bromophenol: symbol C14453
- 6beta-Hydroxytestosterone: symbol C14497
- 9-Hydroxybenzo[a]pyrene: symbol C14556
- 20-HETE: symbol C14748
- 19(S)-HETE: symbol C14749
- 5,6-EET: symbol C14768
- 8,9-EET: symbol C14769
- 11,12-EET: symbol C14770
- 14,15-EET: symbol C14771
- 5,6-DHET: symbol C14772
- 8,9-DHET: symbol C14773
- 11,12-DHET: symbol C14774
- 14,15-DHET: symbol C14775
- 16(R)-HETE: symbol C14778
- 9(S)-HETE: symbol C14779
- 15H-11,12-EETA: symbol C14781
- 11,12,15-THETA: symbol C14782
- 1,2-Naphthoquinone: symbol C14783
- 1,2-Dihydroxy-3,4-epoxy-1,2,3,4-tetrahydronaphthalene: symbol C14784
- 1,4-Dihydroxynaphthalene: symbol C14785
- (1R,2S)-Naphthalene 1,2-oxide: symbol C14786
- (1S,2R)-Naphthalene 1,2-oxide: symbol C14787
- 1-Nitrosonaphthalene: symbol C14788
- N-Hydroxy-1-aminonaphthalene: symbol C14789
- 1-Naphthylamine: symbol C14790
- (1R)-Hydroxy-(2R)-glutathionyl-1,2-dihydronaphthalene: symbol C14791
- (1S)-Hydroxy-(2S)-glutathionyl-1,2-dihydronaphthalene: symbol C14792
- (1R)-Glutathionyl-(2R)-hydroxy-1,2-dihydronaphthalene: symbol C14793
- (1R)-Hydroxy-(2R)-N-acetyl-L-cysteinyl-1,2-dihydronaphthalene: symbol C14796
- (1R)-N-Acetyl-L-cysteinyl-(2R)-hydroxy-1,2-dihydronaphthalene: symbol C14797
- (1S)-Hydroxy-(2S)-N-acetyl-L-cysteinyl-1,2-dihydronaphthalene: symbol C14798
- (1R,2R)-3-[(1,2-Dihydro-2-hydroxy-1-naphthalenyl)thio]-2-: symbol C14799
- 1-Nitronaphthalene-5,6-oxide: symbol C14800
- 1-Nitro-5,6-dihydroxy-dihydronaphthalene: symbol C14801
- 1-Nitronaphthalene-7,8-oxide: symbol C14802
- 1-Nitro-7-hydroxy-8-glutathionyl-7,8-dihydronaphthalene: symbol C14803
- 1-Nitro-7-glutathionyl-8-hydroxy-7,8-dihydronaphthalene: symbol C14804
- 1-Nitro-5-hydroxy-6-glutathionyl-5,6-dihydronaphthalene: symbol C14805
- 1-Nitro-5-glutathionyl-6-hydroxy-5,6-dihydronaphthalene: symbol C14806
- 11H-14,15-EETA: symbol C14813
- 11,14,15-THETA: symbol C14814
- Fe2+: symbol C14818
- Fe3+: symbol C14819
- 9(10)-EpOME: symbol C14825
- 12(13)-EpOME: symbol C14826
- 9(S)-HPODE: symbol C14827
- GDP-4-keto-6-L-deoxygalactose: symbol C14830
- Bromobenzene-3,4-oxide: symbol C14839
- Bromobenzene-2,3-oxide: symbol C14840
- 2-Bromophenol: symbol C14841
- Bromobenzene-2,3-dihydrodiol: symbol C14842
- 4-Bromocatechol: symbol C14843
- Bromobenzene-3,4-dihydrodiol: symbol C14844
- 4-Bromophenol-2,3-epoxide: symbol C14845
- 4-Bromo-3,5-cyclohexadiene-1,2-dione: symbol C14846
- 3,4-Dihydro-3-hydroxy-4-S-glutathionyl bromobenzene: symbol C14847
- 2,3-Dihydro-2-S-glutathionyl-3-hydroxy bromobenzene: symbol C14848
- Benzo[a]pyrene-9,10-oxide: symbol C14849
- Benzo[a]pyrene-7,8-oxide: symbol C14850
- Benzo[a]pyrene-4,5-oxide: symbol C14851
- Benzo[a]pyrene-7,8-diol: symbol C14852
- Benzo[a]pyrene-7,8-dihydrodiol-9,10-oxide: symbol C14853
- 9-Hydroxybenzo[a]pyrene-4,5-oxide: symbol C14854
- 4,5-Dihydro-4-hydroxy-5-S-glutathionyl-benzo[a]pyrene: symbol C14855
- 7,8-Dihydro-7-hydroxy-8-S-glutathionyl-benzo[a]pyrene: symbol C14856
- 1,1-Dichloroethylene epoxide: symbol C14857
- 2,2-Dichloroacetaldehyde: symbol C14858
- Chloroacetyl chloride: symbol C14859
- 2,2-Dichloro-1,1-ethanediol: symbol C14860
- S-(2,2-Dichloro-1-hydroxy)ethyl glutathione: symbol C14861
- 2-S-Glutathionyl acetate: symbol C14862
- 2-(S-Glutathionyl)acetyl glutathione: symbol C14863
- S-(2-Chloroacetyl)glutathione: symbol C14864
- 2-(S-Glutathionyl)acetyl chloride: symbol C14865
- Chloral: symbol C14866
- Dichloroacetyl chloride: symbol C14867
- S-(1,2-Dichlorovinyl)glutathione: symbol C14868
- Trichloroethanol glucuronide: symbol C14869
- 2-Bromoacetaldehyde: symbol C14870
- S-(Formylmethyl)glutathione: symbol C14871
- Thiodiacetic acid: symbol C14872
- Thiodiacetic acid sulfoxide: symbol C14873
- Glutathione episulfonium ion: symbol C14874
- S-(2-Hydroxyethyl)glutathione: symbol C14875
- S-(2-Hydroxyethyl)-N-acetyl-L-cysteine: symbol C14876
- S-[2-(N7-Guanyl)ethyl]-N-acetyl-L-cysteine: symbol C14877
- (Gal)2 (GlcA)1 (GlcNAc)1 (Xyl)1 (Ser)1: symbol C15656
- (GlcN)1 (Ino)1: symbol C15658
- alloxan: symbol CE0074
- D,L-amino acid anion: symbol CE0078
- arachidate: symbol CE0102
- acylcarnitine: symbol CE0194
- ceramide d18:1(4c): symbol CE0219
- 5beta-cholestane-3alpha,7alpha,12alpha,27-tetraol: symbol CE0232
- 5beta-cholestane-3alpha,7alpha,27-triol: symbol CE0233
- docosahexaenoate: symbol CE0328
- 12-hydroxyeicosatetraenoate: symbol CE0347
- 15(S)-hydroxyeicosatetraenoate: symbol CE0349
- gama-L-glutamyl-L-alanine: symbol CE0469
- (R)-glycerol 1-acetate: symbol CE0520
- 2,3-dioxo-D-gulonate: symbol CE0573
- 3-oxolaur-cis-5-enoyl-CoA: symbol CE0692
- 3-oxolaur-6-cis-enoyl-CoA: symbol CE0693
- cis-laur-5-enoyl-CoA: symbol CE0695
- 3-oxolinoleoyl-CoA: symbol CE0713
- malonic dialdehyde: symbol CE0737
- 3-oxomyrist-7-enoyl-CoA: symbol CE0782
- cis-myrist-7-enoyl-CoA: symbol CE0784
- cis,cis-myristo-5,8-dienoyl-CoA: symbol CE0785
- NO2-: symbol CE0812
- cis,cis-palmito-7,10-dienoyl-CoA: symbol CE0849
- palmitoleate: symbol CE0850
- palmitoleoyl-CoA: symbol CE0852
- 3-oxopalmitoleoyl-CoA: symbol CE0853
- plasmenate: symbol CE0926
- pristanate: symbol CE0932
- 6-oxo-prostaglandin F1alpha: symbol CE0955
- N1,N8-diacetylspermidine: symbol CE1059
- cis-(3S)-hydroxytetradec-7-enoyl-CoA: symbol CE1102
- vitamin A2: symbol CE1162
- D-xylulose-1-phosphate: symbol CE1186
- dihomo-gama-linolenoyl-CoA: symbol CE1241
- 12S-HHT: symbol CE1243
- 5-S-cysteinyldopa: symbol CE1261
- 5-(S-L-cysteinyl)-dopaquinone: symbol CE1262
- benzothiazine: symbol CE1264
- 5beta-cholestane-3alpha,7alpha,12alpha,25-tetrol: symbol CE1272
- 5beta-cholestane-3alpha,7alpha,12alpha,24S,25-pentol: symbol CE1273
- 3alpha,7alpha,12alpha,25-tetrahydroxy-5beta-cholestane-24-one: symbol CE1274
- 5beta-cholestane-3alpha,7alpha,12alpha,23,25-pentol: symbol CE1277
- 5beta-cholestane-3alpha,7alpha,12alpha,25,27-pentol: symbol CE1278
- 5beta-cholestane-3alpha,7alpha,12alpha,24R,25-pentol: symbol CE1279
- 3beta-hydroxy-5-cholestene-27-oate: symbol CE1292
- 27alpha-hydroxy-7-dehydrocholesterol: symbol CE1293
- 27alpha-hydroxy-8-dehydrocholesterol: symbol CE1294
- 8-dehydrocholesterol: symbol CE1297
- 3beta-hydroxy-5-cholestenal: symbol CE1298
- N-acetyl-L-cysteine: symbol CE1310
- 24,25-Dihydroxyvitamin D3: symbol CE1337
- 18-Hydroxycortisol: symbol CE1342
- 18-Oxocortisol: symbol CE1343
- 19-Hydroxydeoxycorticosterone: symbol CE1347
- 19-oxo-deoxycorticosterone: symbol CE1349
- 19-oic-deoxycorticosterone: symbol CE1350
- 17alpha-hydroxypregnenolone sulfate: symbol CE1352
- 6beta-hydroxyprogesterone: symbol CE1353
- 2beta-hydroxytestosterone: symbol CE1356
- 11beta-hydroxytestosterone: symbol CE1358
- cholesterol sulfate: symbol CE1360
- 1,2,3,4-tetrahydroisoquinoline: symbol CE1395
- homocysteine thiolactone: symbol CE1401
- 11,12-epoxy-(5Z,8Z,14Z)-eicosatrienoate: symbol CE1434
- 14,15-epoxy-(5Z,8Z,11Z)-eicosatrienoate: symbol CE1435
- 11-dehydrothromboxane B2: symbol CE1447
- 11-hydroxyeicosatetraenoate: symbol CE1450
- N-acetyl-L-alanine: symbol CE1554
- N-acetyl-L-asparagine: symbol CE1556
- 5,6-indolequinone-2-carboxylate: symbol CE1562
- deoxycholoyl-CoA: symbol CE1589
- 9-cis-retinoate: symbol CE1617
- gama-L-glutamyl-L-alpha-aminobutyrate: symbol CE1661
- gama-glutamylglutathione: symbol CE1665
- dehydrodolichol: symbol CE1714
- 9-cis-retinol: symbol CE1754
- 4-hydroxyvitamin A1: symbol CE1761
- 1-deoxy-1-(N6-lysino)-D-fructose: symbol CE1787
- 5-hydroxytryptophol: symbol CE1918
- (+)-gama-tocopherol: symbol CE1924
- 3'-carboxy-alpha-chromanol: symbol CE1925
- gama-carboxyethyl-hydroxychroman: symbol CE1926
- gama-tocotrienol: symbol CE1928
- spermine monoaldehyde: symbol CE1935
- spermine dialdehyde: symbol CE1936
- spermic acid 1: symbol CE1937
- spermic acid 2: symbol CE1938
- spermidine monoaldehyde 1: symbol CE1939
- spermidine monoaldehyde 2: symbol CE1940
- isoputreanine: symbol CE1941
- spermidic acid: symbol CE1942
- spermidine dialdehyde: symbol CE1943
- 1-pyrroline: symbol CE1944
- cyanosulfurous acid anion: symbol CE1950
- tetrahydrobiopterin-4a-carbinolamine: symbol CE1951
- 4-hydroxy-3-nitrophenylacetate: symbol CE1957
- 4-hydroxy-2-nonenal: symbol CE2006
- hypothiocyanite: symbol CE2011
- N-arachidonoylglycine: symbol CE2020
- 3-methylcrotonoylglycine: symbol CE2026
- beta-hydroxy-beta-methylbutyrate: symbol CE2028
- trans-2,3-dehydropristanoyl-CoA: symbol CE2038
- 9,10-hydroxyoctadec-12(Z)-enoate: symbol CE2047
- 9,10-epoxyoctadec-12(Z)-enoate: symbol CE2048
- 12,13-hydroxyoctadec-9(Z)-enoate: symbol CE2049
- 12,13-epoxyoctadec-9(Z)-enoate: symbol CE2050
- 20-oxo-leukotriene B4: symbol CE2053
- 20-carboxy-leukotriene-B4: symbol CE2054
- 20-dihydroxyleukotriene B4: symbol CE2056
- trans-4,5-epoxy-2(E)-decenal: symbol CE2061
- acetylcarnosine: symbol CE2065
- putreanine: symbol CE2072
- 5-oxo-(6E,8Z,11Z,14Z)-eicosatetraenoic acid: symbol CE2084
- N-acetyl-S-[2-carboxy-1-(1 H-imidazol-4-yl)ethyl]-L-cysteine: symbol CE2088
- S-[2-carboxy-1-(1 H-imidazol-4-yl)ethyl]-L-cysteine: symbol CE2089
- 3-hydroxykynurenine-O-beta-D-glucoside: symbol CE2095
- lipoyllysine: symbol CE2102
- cyclic 3-hydroxymelatonin: symbol CE2119
- 6-hydroxymelatonin sulfate: symbol CE2120
- methyl indole-3-acetate: symbol CE2122
- 1,2,3,4-tetrahydro-beta-carboline: symbol CE2152
- 6-hydroxy-1,2,3,4-tetrahydro-beta-carboline: symbol CE2153
- 12(S)-hydroxy-(5Z,8Z,10E,14Z)-eicosatetraenoate: symbol CE2154
- 10-hydroxy-6,8,12-octadecatrienoate: symbol CE2158
- 13-hydroxy-5,8,11-octadecatrienoate: symbol CE2162
- 13-hydroxy-(9Z,11E)-octadecadienoate: symbol CE2163
- 11-hydroxy-7,9-hexadecadienoate: symbol CE2164
- 9-hydroxy-5,7-tetradecadienoate: symbol CE2165
- 6,7-dihydroxy-1,2,3,4-tetrahydroisoquinoline: symbol CE2172
- N-methyl-4,6,7-trihydroxy-1,2,3,4-tetrahydroisoquinoline: symbol CE2173
- 4,6,7-trihydroxy-1,2,3,4-tetrahydroisoquinoline: symbol CE2174
- 3-O-methyldopa: symbol CE2176
- 4-hydroxy-17beta-estradiol: symbol CE2179
- 4-hydroxyestrone: symbol CE2180
- 2-methoxy-17beta-estradiol: symbol CE2182
- 2-hydroxy-3-methoxy-17beta-estradiol: symbol CE2183
- 2-hydroxy-3-methoxyestrone: symbol CE2184
- 4-methoxy-17beta-estradiol: symbol CE2186
- 4-methoxyestrone: symbol CE2189
- (R)-1,2-dimethyl-5,6-dihydroxy-tetrahydroisoquinoline: symbol CE2196
- 23S,25-dihydroxyvitamin D3: symbol CE2201
- 23S,25,26-trihydroxyvitamin D3: symbol CE2202
- 25-hydroxyvitamin D3-26,23-lactol: symbol CE2203
- 25-hydroxyvitamin D3-26,23-lactone: symbol CE2204
- 1alpha,24R,25-trihydroxyvitamin D3: symbol CE2205
- 24-oxo-1alpha,25-dihydroxyvitamin D3: symbol CE2206
- 24-oxo-1alpha,23,25-trihydroxyvitamin D3: symbol CE2207
- 5alpha-androstane-3alpha,17beta-diol: symbol CE2209
- allopregnanolone: symbol CE2211
- trans-docos-2-enoyl-CoA: symbol CE2242
- trans-eicos-2-enoyl-CoA: symbol CE2243
- trans-octadec-2-enoyl-CoA: symbol CE2244
- trans-tetracos-2-enoyl-CoA: symbol CE2245
- 3-hydroxydocosanoyl-CoA: symbol CE2246
- 3-hydroxyeicosanoyl-CoA: symbol CE2247
- 3-hydroxyoctadecanoyl-CoA: symbol CE2248
- 3-hydroxytetracosanoyl-CoA: symbol CE2249
- 3-oxodocosanoyl-CoA: symbol CE2250
- 3-oxoeicosanoyl-CoA: symbol CE2251
- 3-oxooctadecanoyl-CoA: symbol CE2252
- 3-oxotetracosanoyl-CoA: symbol CE2253
- docosanoyl-CoA: symbol CE2254
- tetracosanoyl-CoA: symbol CE2257
- (5Z,8Z,11Z,13E)-(15S)-15-Hydroperoxyeicosa-5,8,11,13-tetraenoate: symbol CE2260
- 9-hydroxy-10-O-D-glucuronoside-12Z-octadecenoate: symbol CE2303
- 10-hydroxy-octadec-12Z-enoate-9-beta-D-glucuronide: symbol CE2304
- 12-hydroxy-13-O-D-glucuronoside-octadec-9Z-enoate: symbol CE2305
- 12-O-D-glucuronoside-13-hydroxyoctadec-9Z-enoate: symbol CE2306
- 4,4-dimethylcholesta-8(9),14-dien-3beta-ol: symbol CE2313
- 4,4-dimethylcholesta-8(9)-en-3beta-ol: symbol CE2314
- cholesta-8(9)-en-3beta-ol: symbol CE2315
- cholesta-5,7,24-trien-3beta-ol: symbol CE2321
- 7alpha-hydroxy-3-oxo-4-cholestenoic acid anion: symbol CE2345
- (3S,7R,11R)-phytanate: symbol CE2414
- (2S,6R,10R)-pristanate: symbol CE2416
- 3(S)-hydroxy-5Z,8Z-tetradecadienoyl-CoA: symbol CE2417
- (3S)-3-hydroxy-cis,cis-palmito-7,10-dienoyl-CoA: symbol CE2418
- (3S)-3-hydroxydodec-cis-6-enoyl-CoA: symbol CE2420
- (3S)-3-hydroxylinoleoyl-CoA: symbol CE2421
- 3-oxo-cis,cis-7,10-hexadecadienoyl-CoA: symbol CE2422
- 3-oxo-cis,cis-5,8-tetradecadienoyl-CoA: symbol CE2424
- cis-deca-4-enoyl-CoA: symbol CE2431
- trans-2-cis,cis-5,8-tetradecatrienoyl-CoA: symbol CE2432
- trans,cis,cis-2,7,10-hexadecatrienoyl-CoA: symbol CE2433
- trans,cis,cis-2,9,12-octadecatrienoyl-CoA: symbol CE2434
- trans,cis-deca-2,4-dienoyl-CoA: symbol CE2435
- 2E,6Z,9Z,12Z-octadecatetraenoyl-CoA: symbol CE2437
- 3(S)-hydroxy-6Z,9Z,12Z-octadecatrienoyl-CoA: symbol CE2438
- 3-oxo-6Z,9Z,12Z-octadecatrienoyl-CoA: symbol CE2439
- 4Z,7Z,10Z-hexadecatrienoyl-CoA: symbol CE2440
- 2E,4Z,7Z,10Z-hexadecatetraenoyl-CoA: symbol CE2441
- 3Z,7Z,10Z-hexadecatrienoyl-CoA: symbol CE2442
- 6-trans-leukotriene B4: symbol CE2445
- 6E-12-epi-LTB4: symbol CE2446
- 11,12-dihydroxy-5(E),7(E),9(E),14(Z)-eicosatetraenoate: symbol CE2449
- 11-cis-eicosenoate: symbol CE2510
- 13-docosenoate: symbol CE2512
- 15-tetracosenoate: symbol CE2513
- (8Z,11Z,14Z)-eicosatrienoic acid: symbol CE2516
- 15-hydroxy-(8Z,11Z,13E)-eicosatrienoate: symbol CE2537
- 9-hydroxyoctadecadienoate: symbol CE2539
- timnodonate: symbol CE2540
- lignocerate: symbol CE2547
- 15(R)-Hydroxy-(5Z,8Z,11Z,13E)-eicosatetraenoate: symbol CE2565
- 5(S),6(S)-epoxy-15(R)-hydroxyeicosatetraenoate: symbol CE2566
- 5(S),6(S)-epoxy-15(S)-hydroxy-7E,9E,11Z,13E-eicosatetraenoic acid anion: symbol CE2567
- 15-epi-lipoxin A4: symbol CE2568
- 15-epi-lipoxin B4: symbol CE2569
- Ganglioside GM1b: symbol CE2570
- 4-hydroperoxy-2-nonenal: symbol CE2576
- 4-oxo-2-nonenal: symbol CE2577
- trans,cis-hexadeca-2,9-dienoyl-CoA: symbol CE2591
- (S)-3-hydroxypalmitoleoyl-CoA: symbol CE2592
- trans,cis-myristo-2,7-dienoyl-CoA: symbol CE2594
- trans,cis-dodeca-2,5-dienoyl-CoA: symbol CE2596
- 3(S)-3-hydroxydodecen-(5Z)-oyl-CoA: symbol CE2597
- 2-hydroxyamino-3,8-dimethylimidazo[4,5-f]quinoxaline: symbol CE2615
- 2-hydroxyamino-MeIQx-N2-(beta-1-glucosiduronyl)-2-hydroxyamino-3,8-dimethylimidazo[4,5-f]quinoxaline: symbol CE2616
- quinonoid dihydrobiopterin: symbol CE2705
- 5,6-dihydroxyeicosatrienoic acid anion: symbol CE2716
- 8,9-dihydroxyeicosatrienoic acid anion: symbol CE2717
- 11,12-dihydroxyeicosatrienoic acid anion: symbol CE2718
- 14,15-dihydroxyeicosatrienoic acid anion: symbol CE2719
- 9,10-epoxy-(6Z,12Z)-octadecadienoic acid: symbol CE2725
- 7,8-epoxy-(4Z,10Z)-hexadecadienoic acid: symbol CE2726
- 5,6-epoxy-(8Z)-tetradecenoic acid: symbol CE2727
- 10,11-epoxy-(4Z,7Z)-hexadecadienoic acid: symbol CE2728
- 8,9-epoxy-(5Z)-tetradecenoic acid: symbol CE2729
- 12,13-epoxy-(6Z,9Z)-octadecadienoic acid: symbol CE2730
- gonadotropin releasing hormone: symbol CE2750
- dynorphin A (1-5): symbol CE2751
- 3,3',5' - triiodothyronine: symbol CE2754
- maltopentaose: symbol CE2835
- maltoheptaose: symbol CE2837
- maltononaose: symbol CE2838
- maltodecaose: symbol CE2839
- fructoselysine 3-phosphate: symbol CE2846
- fructoseglycine: symbol CE2847
- fructoseglycine ketone 3-phosphate: symbol CE2848
- dynorphin A 1-8: symbol CE2858
- dynorphin A: symbol CE2859
- neurotensin 1-10: symbol CE2862
- neurotensin 11-13: symbol CE2863
- 3,3'-diiodo-L-thyronine: symbol CE2866
- 3,3',5'-triiodo-L-thyronine 4'-O-sulfate: symbol CE2868
- 3,5,3'-triiodo-L-thyronine 4'-O-sulfate: symbol CE2869
- 3,3'-diiodo-L-thyronine 4'-O-sulfate: symbol CE2870
- L-Thyroxine sulfate: symbol CE2871
- 3',5'-diiodo-L-thyronine: symbol CE2872
- 3',5'-diiodo-L-thyronine 4'-O-sulfate: symbol CE2873
- 3'-monoiodo-L-thyronine: symbol CE2874
- 3'-monoiodo-L-thyronine 4'-O-sulfate: symbol CE2875
- 3',5'-diiodo-L-thyronine-beta-D-glucuronoside: symbol CE2876
- 3,5,3',5'-tetraiodo-L-thyronine-beta-D-glucuronoside: symbol CE2877
- 3,3',5'-triiodo-L-thyronine-beta-D-glucuronoside: symbol CE2878
- 3,5,3'-triiodo-L-thyronine-beta-D-glucuronoside: symbol CE2879
- 3,3'-diiodo-L-thyronine-beta-D-glucuronoside: symbol CE2880
- 3,5,3',5'-tetraiodothyroacetate: symbol CE2881
- 3,3',5'-triiodothyroacetate: symbol CE2882
- 3,5,3'-triiodothyroacetate: symbol CE2883
- 3',5'-diiodothyroacetate: symbol CE2884
- 3,5,3',5'-tetraiodothyroacetate-beta-D-glucuronoside: symbol CE2885
- 3,3',5'-triiodothyroacetate-beta-D-glucuronoside: symbol CE2886
- 3,5,3'-triiodothyroacetate-beta-D-glucuronoside: symbol CE2887
- 3',5'-diiodothyroacetate-beta-D-glucuronoside: symbol CE2888
- dynorphin A (6-8): symbol CE2890
- dynorphin B: symbol CE2891
- beta-casomorphin: symbol CE2915
- neocasomorphin: symbol CE2916
- apelin-13: symbol CE2917
- o-methylhippurate: symbol CE2934
- xanthurenate-8-O-beta-D-glucoside: symbol CE2947
- di-oxoxanthurenate: symbol CE2948
- oxoxanthurenate: symbol CE2949
- 13-cis-retinoate: symbol CE2952
- rac-5,6-epoxy-retinoate: symbol CE2953
- 4-oxo-all-trans-retinoate: symbol CE2954
- all-trans-3,4-didehydroretinoate: symbol CE2955
- 4-hydroxy-all-trans-retinoate: symbol CE2956
- 18-hydroxy-all-trans-retinoate: symbol CE2957
- rac-5,6-epoxy-retinoyl-beta-D-glucuronide: symbol CE2958
- 13-cis-retinoyl-beta-D-glucuronide: symbol CE2959
- rac-4-hydroxy-4-O-(beta-D-glucuronide)-all-trans-retinoate: symbol CE2960
- 4-hydroxy-all-trans-retinyl acetate: symbol CE2961
- rac-4-hydroxy-4-O-(beta-D-glucuronide)-all-trans-retinyl acetate: symbol CE2962
- 5,6-epoxy-13-cis-retinoate: symbol CE2963
- 5,8-epoxy-13-cis-retinoate: symbol CE2964
- 3beta,7alpha-dihydroxy-5-cholestenoate: symbol CE3038
- ganglioside GQ1c: symbol CE3056
- ganglioside GQ1b: symbol CE3061
- fructose 3-phosphate: symbol CE3074
- sorbitol 3-phosphate: symbol CE3075
- 4-(2-amino-3-hydroxyphenyl)-4-oxobutanoic acid O-glucoside: symbol CE3086
- beta-carboline: symbol CE3087
- glutathionyl-3-hydroxykynurenine glucoside: symbol CE3092
- (-)-epigallocatechin sulfate: symbol CE3122
- (-)-epicatechin sulfate: symbol CE3123
- (-)-delta-(3',4',5'-trihydroxyphenyl)-gama-valerolactone 3'-sulfate: symbol CE3126
- (-)-5-(3,4,5-trihydroxyphenyl)-gama-valerolactone: symbol CE3134
- 9-cis-4-oxo-13,14-dihydro-retinoate: symbol CE3136
- 1-(1,2,3,4,5-pentahydroxypent-1-yl)-1,2,3,4-tetrahydro-beta-carboline-3-carboxylate: symbol CE3140
- 1-lyso-2-arachidonoyl-phosphatidate: symbol CE3481
- 20-trihydroxy-leukotriene-B4: symbol CE3554
- (-)-delta-(3',4',5'-trihydroxyphenyl)-gama-valerolactone 4'-sulfate: symbol CE3808
- (-)-delta-(3',4',5'-trihydroxyphenyl)-gama-valerolactone 3',4'-disulfate: symbol CE3809
- (-)-delta-(3',4',5'-trihydroxyphenyl)-gama-valerolactone 3',5'-disulfate: symbol CE3810
- (-)-delta-(3',4',5'-trihydroxyphenyl)-gama-valerolactone 3',4',5'-trisulfate: symbol CE3811
- hypochlorite: symbol CE4633
- 17beta-estradiol sulfate: symbol CE4712
- dynorphin A 9-17: symbol CE4716
- beta-casomorphin (1-6): symbol CE4722
- neocasomorphin (1-5): symbol CE4723
- apelin (1-12): symbol CE4724
- dynorphin B (10-13): symbol CE4753
- dynorphin B (6-9): symbol CE4754
- pregnenolone sulfate: symbol CE4764
- glycerophosphoserine: symbol CE4770
- nisinate: symbol CE4786
- NAD(P)H: symbol CE4787
- acetamidopropanal: symbol CE4788
- (3S)-3-hydroxy-cis-8-tetradecenoyl-CoA: symbol CE4790
- 3(S)-hydroxy-dihomo-gama-linolenoyl-CoA: symbol CE4791
- 3-oxo-cis-8-tetradecenoyl-CoA: symbol CE4792
- 3-oxo-dihomo-gama-linolenoyl-CoA: symbol CE4793
- cis-6-dodecenoyl-CoA: symbol CE4794
- 2-trans-cis,cis,cis,cis-4,8,11,14-eicosapentaenoyl-CoA: symbol CE4795
- 3-oxo-(2S)-methylisocapryloyl-CoA: symbol CE4796
- 2(R),6-dimethyl-heptanoyl-CoA: symbol CE4797
- 2(S),6-dimethyl-heptanoyl-CoA: symbol CE4798
- 2,6-dimethyl-trans-2-heptenoyl-CoA: symbol CE4799
- 3(S)-hydroxy-2(S),6-dimethyl-heptanoyl-CoA: symbol CE4800
- 3(S)-hydroxy-4(R),8-dimethyl-nonanoyl-CoA: symbol CE4801
- 3(S)-hydroxy-4-methyl-pentanoyl-CoA: symbol CE4802
- 3-oxo-4(R),8-dimethyl-nonanoyl-CoA: symbol CE4803
- 3-oxo-4-methyl-pentanoyl-CoA: symbol CE4804
- 4(R),8-dimethyl-nonanoyl-CoA: symbol CE4805
- 4(R),8-dimethyl-trans-2-nonenoyl-CoA: symbol CE4806
- 4-methyl-trans-2-pentenoyl-CoA: symbol CE4807
- 4-methyl-pentanoyl-CoA: symbol CE4808
- alpha-linolenoyl-CoA: symbol CE4809
- 3(S)-hydroxy-all-cis-8,11,14,17-eicosatetraenoyl-CoA: symbol CE4810
- 3-keto-eicosa-8,11,14,17-all-cis-tetraenoyl-CoA: symbol CE4811
- eicosa-2E,8Z,11Z,14Z,17Z-pentaenoyl-CoA: symbol CE4812
- eicosa-5,8,11,14,17-all-cis-pentaenoyl-CoA: symbol CE4813
- (8Z,11Z,14Z,17Z)-eicosatetraenoyl-CoA: symbol CE4814
- stearidonoyl-CoA: symbol CE4815
- 2-trans-9,12,15,18,21-all-cis-tetracosahexaenoyl-CoA: symbol CE4816
- 3(S)-hydroxy-docosa-7,10,13,16,19-all-cis-pentaenoyl-CoA: symbol CE4817
- 3(S)-hydroxy-tetracosa-9,12,15,18,21-all-cis-pentaenoyl-CoA: symbol CE4818
- 3-oxo-docosa-7,10,13,16,19-all-cis-pentaenoyl-CoA: symbol CE4819
- 3-oxo-all-cis-6,9,12,15,18-tetracosapentaenoyl-CoA: symbol CE4820
- 2-trans-7,10,13,16,19-all-cis-docosahexaenoyl-CoA: symbol CE4821
- docosa-7,10,13,16,19-all-cis-pentaenoyl-CoA: symbol CE4822
- tetracosa-6,9,12,15,18,21-all-cis-hexaenoyl-CoA: symbol CE4823
- tetracosa-9,12,15,18,21-all-cis-pentaenoyl-CoA: symbol CE4824
- (3S)-hydroxy-tetracosa-6,9,12,15,18,21-all-cis-hexaenoyl-CoA: symbol CE4825
- 3-oxo-all-cis-6,9,12,15,18,21-tetracosahexaenoyl-CoA: symbol CE4826
- docosa-4,7,10,13,16,19-all-cis-hexaenoyl-CoA: symbol CE4827
- trans-2-all-cis-6,9,12,15,18,21-tetracosaheptaenoyl-CoA: symbol CE4828
- adrenoyl-CoA: symbol CE4829
- 2-trans-9,12,15,18-all-cis-tetracosapentaenoyl-CoA: symbol CE4830
- 3(S)-hydroxy-docosa-7,10,13,16-all-cis-tetraenoyl-CoA: symbol CE4831
- 3(S)-hydroxy-tetracosa-6,9,12,15,18-all-cis-pentaenoyl-CoA: symbol CE4832
- 3-oxo-docosa-7,10,13,16-all-cis-tetraenoyl-CoA: symbol CE4833
- 3-oxo-tetracosa-9,12,15,18-all-cis-tetraenoyl-CoA: symbol CE4834
- 2E,7Z,10Z,13Z,16Z-docosapentaenoyl-CoA: symbol CE4835
- tetracosa-6,9,12,15,18-all-cis-pentaenoyl-CoA: symbol CE4836
- tetracosa-9,12,15,18-all-cis-tetraenoyl-CoA: symbol CE4837
- trans-2-all-cis-6,9,12,15,18-tetracosahexaenoyl-CoA: symbol CE4838
- 6,9,12,15,18-all-cis-tetracosapentaenoate: symbol CE4839
- (3S)-hydroxy-eicosa-cis,cis-11,14-dienoyl-CoA: symbol CE4840
- 3-oxoeicosa-cis,cis-11,14-dienoyl-CoA: symbol CE4841
- trans,cis,cis-2,11,14-eicosatrienoyl-CoA: symbol CE4842
- cis,cis-11,14-eicosadienoyl-CoA: symbol CE4843
- 3(S)-hydroxy-10,13,16-all-cis-docosatrienoyl-CoA: symbol CE4844
- 3-oxo-docosa-cis,cis,cis-10,13,16-trienoyl-CoA: symbol CE4845
- trans,cis,cis,cis-2,10,13,16-docosatetraenoyl-CoA: symbol CE4846
- cis,cis,cis-10,13,16-docosatrienoyl-CoA: symbol CE4847
- 3(S)-hydroxy-docosa-10,13,16,19-all-cis-tetraenoyl-CoA: symbol CE4848
- 3(S)-hydroxy-tetracosa-12,15,18,21-all-cis-tetraenoyl-CoA: symbol CE4849
- 3-oxo-docosa-10,13,16,19-all-cis-tetraenoyl-CoA: symbol CE4850
- 3-oxo-tetracosa-12,15,18,21-all-cis-tetraenoyl-CoA: symbol CE4851
- trans,cis,cis,cis,cis-2,10,13,16,19-docosapentaenoyl-CoA: symbol CE4852
- trans,cis,cis,cis,cis-2,12,15,18,21-tetracosapentaenoyl-CoA: symbol CE4853
- all-cis-10,13,16,19-docosatetraenoyl-CoA: symbol CE4854
- all-cis-12,15,18,21-tetracosatetraenoyl-CoA: symbol CE4855
- 3alpha,7alpha,12alpha-trihydroxy-5beta-cholestan-27-al: symbol CE4872
- 5beta-cholestane-3alpha,7alpha,12alpha,27,27-pentaol: symbol CE4874
- delta12-Prostaglandin J2: symbol CE4876
- 15-deoxy-prostaglandin J2: symbol CE4877
- Prostaglandin E2 ethanolamide: symbol CE4878
- nitryl chloride: symbol CE4881
- dopaminochrome: symbol CE4888
- N-methylsalsolinol: symbol CE4890
- 13'-carboxy-gama-tocopherol: symbol CE4898
- noladin ether: symbol CE4922
- N-acetyl-leukotriene E4: symbol CE4936
- 2,3-dinor-thromboxane B2: symbol CE4938
- isovalerylglycine: symbol CE4968
- isobutyrylglycine: symbol CE4969
- 2-methylbutyrylglycine: symbol CE4970
- Prostaglandin PGE2 glyceryl ester: symbol CE4980
- 10,11-dihydro-leukotriene B4: symbol CE4987
- 10,11-dihydro-12-epi-leukotriene B4: symbol CE4988
- 20-OH-10,11-dihydro-leukotriene B4: symbol CE4989
- 12-oxo-leukotriene B4: symbol CE4990
- 10,11-dihydro-12R-hydroxy-leukotriene C4: symbol CE4993
- 10,11-dihydro-12R-hydroxy-leukotriene D4: symbol CE4994
- 10,11-dihydro-12R-hydroxy-leukotriene E4: symbol CE4995
- cholecystokinin-8 sulfate: symbol CE5005
- cholecystokinin-8: symbol CE5006
- 4-oxovitamin A1: symbol CE5012
- 14-hydroxy-4,14-retro-retinol: symbol CE5013